A KEGG ortholog group

Functional classification:
  KEGG Orthology (KO) > Brite Hierarchies > Protein families: genetic information processing > Transcription factors
  Transcription factors > Prokaryotic type > Helix-turn-helix > Other families

This ortholog is HTH-type transcriptional regulator, activator of D-glucose/D-fructose catabolism.
KEGG ortholog K26599
Symbol: gfcR

Cross-references:
  COG: COG0856

References:
  Johnsen U et al. Discovery of a novel transcriptional regulator of sugar catabolism in archaea. Mol Microbiol 120:224-240 (2023) doi:10.1111/mmi.15114
